Relations of Homo sapiens DNM3OS in Comparative Toxicogenomics Database, through Pathway Commons

DNM3OS is affected by 2,3,7,8-tetrachlorodibenzodioxine [PMID 26290441, 30096437]; Arsenic Trioxide [PMID 26705709]; S-(1,2-dichlorovinyl)-L-cysteine [PMID 35811015]; all-trans-retinoic acid [PMID 23724009]; calcitriol [PMID 26485663].